CLK2P1 (Homo sapiens): relations recorded in Comparative Toxicogenomics Database

CLK2P1 is affected by Lactic Acid [PMID 30851411]; valproic acid [PMID 29154799].